Pathway figure: Hypoxia inducible factor pathway inhibitors as anticancer therapeutics
Paper: Hypoxia inducible factor pathway inhibitors as anticancer therapeutics. Sarah K Burroughs, et al. Future Med Chem. ;5(5):10.4155/fmc.13.17. PMC3871878, Figure 2
Automatic matches of the figure's words to Homo sapiens gene names (unchecked): MTOR, TOP1, VHL

Caption: HIF: Hypoxia inducible factor; HRE: Hypoxia response element; PHD: Prolyl hydroxylases; Ub: Ubiquitin chains; VHL: von Hippel-Lindau tumor suppressor protein.
